Reaction: Glycerate 3-phosphate + (S)-ATP-alpha-S <-> Glycerate 1,3-bisphosphate + (S)-ADP-alpha-S (SABIO-RK)

Saccharomyces cerevisiae: phosphoglycerate kinase (EC 2.7.2.3), PGK1 (P00560). Source: Reactivity and metal-dependent stereospecificity of the phosphorothioate analogs of ADP and ATP and reactivity of Cr(III)ATP in the 3-phosphoglycerate kinase reaction. Structure of the metal nucleotide substrates (PMID 7045111).
  - (S)-ATP-alpha-S + Glycerate 3-phosphate => Glycerate 1,3-bisphosphate + (S)-ADP-alpha-S; cofactor Mg2+; pH 7.6; Km((S)-ATP-alpha-S) 4.6e-05 M, Vmax 0.003833 mol s^-1 g^-1, concentration(Glycerate 3-phosphate) 0.01 M, concentration((S)-ATP-alpha-S) 5e-05 to 0.001 M
  - (S)-ATP-alpha-S + Glycerate 3-phosphate => Glycerate 1,3-bisphosphate + (S)-ADP-alpha-S; cofactor Co2+; pH 7.6; concentration(Glycerate 3-phosphate) 0.01 M, concentration((S)-ATP-alpha-S) 5e-05 to 0.001 M, Vmax 0.002667 mol s^-1 g^-1, Km((S)-ATP-alpha-S) 6.5e-05 M
  - Glycerate 3-phosphate + (S)-ATP-alpha-S => (S)-ADP-alpha-S + Glycerate 1,3-bisphosphate; cofactor Zn2+; pH 7.6; concentration(Glycerate 3-phosphate) 0.01 M, Km((S)-ATP-alpha-S) 8.3e-05 M, concentration((S)-ATP-alpha-S) 5e-05 to 0.001 M, Vmax 0.00325 mol s^-1 g^-1